Organism: Campylobacter curvus (strain 525.92)

Sub-pathway: UMP from uracil
Step 1 of 1: Uracil phosphoribosyltransferase, gene upp (Ccur92_16470), UniProt A7H0F9, EC 2.4.2.9
  UMP + diphosphate = 5-phospho-alpha-D-ribose 1-diphosphate + uracil [RHEA:13017]
  Cofactors: Mg(2+)
  Regulation: Allosterically activated by GTP.
  Function: Catalyzes the conversion of uracil and 5-phospho-alpha-D-ribose 1-diphosphate (PRPP) to UMP and diphosphate.
  Evidence for the pathway: by sequence model

Pathway: UMP biosynthesis via salvage pathway (pyrimidine metabolism) in Campylobacter curvus (strain 525.92).
